Candidate Homo sapiens genes, from OCR of the figure and alias matching: LPL, TG, ACY1, ACSL1, FAS, ELOVL5, MID1IP1, ELOVL2, ELOVL6

Caption: Values for serum triacylglycerol and glucose were expressed as means ± standard error. The statistical significance was determined by one-way analysis of variance followed by a posteriori comparison of the significant ANOVA results using Dunnet's T3 test. Abbreviations: ACC, acetyl-CoA carboxylase; ACOX3, acyl-CoA oxidase 3; ACSL1, long-chain-fatty-acid–CoA ligase 1; ATP, adenosine triphosphate; ELOVL2, elongation of long chain fatty acids 2; ELOVL5, elongation of long chain fatty acids 5; ELOVL6, elongation of long chain fatty acids 6; FA, fatty acid; EFA, essential fatty acid; FFA, free fatty acid; GRP78, glucose-regulated protein 78 kDa; LPL, lipoprotein lipase; Mid1ip1, Mid1 interacting protein 1; MUFA, monounsaturated fatty acid; PUFA, polyunsaturated fatty acid; SFA, saturated fatty acid; TAG, triacylglycerol; TE-B, S-acyl fatty acid synthase thioesterase; Δ5FAD, Δ-5 desaturase; Δ6FAD, Δ-6 fatty acyl desaturase; Δ9FAD, acyl-CoA desaturase; Tg/Tg, homozygous GH transgenic Amago; Tg/+, heterozygous GH transgenic Amago; +/+, control Amago.
Paper: Homozygous and heterozygous GH transgenesis alters fatty acid composition and content in the liver of Amago salmon (Oncorhynchus masou ishikawae). Manabu Sugiyama, et al. Biol Open. 2012 Oct 15;1(10):1035-1042. PMC3507178, F3
Pathway figure: Flow chart depicting the metabolic pathway of fatty acids in the liver of GH transgenic Amago based on 3′-tag digital gene expression profiling and comparison of serum triacylglycerol and glucose, and 3-hydroxybutyric acid
